Pathway: tetrahydrofolate interconversion
Organism: Xanthomonas campestris pv. campestris (strain 8004)

Class: One-carbon metabolism

Member: Bifunctional protein FolD, gene folD (XC_1933), UniProt Q4UVC7, EC 1.5.1.5, 3.5.4.9
  (6R)-5,10-methylene-5,6,7,8-tetrahydrofolate + NADP(+) = (6R)-5,10-methenyltetrahydrofolate + NADPH [RHEA:22812]
  (6R)-5,10-methenyltetrahydrofolate + H2O = (6R)-10-formyltetrahydrofolate + H(+) [RHEA:23700]
  Evidence for the pathway: by sequence model
Member: Serine hydroxymethyltransferase, gene glyA (XC_3544), UniProt Q4UQT6, EC 2.1.2.1
  (6R)-5,10-methylene-5,6,7,8-tetrahydrofolate + glycine + H2O = (6S)-5,6,7,8-tetrahydrofolate + L-serine [RHEA:15481]
  Cofactors: pyridoxal 5'-phosphate
  Location: Cytoplasm
  Evidence for the pathway: by sequence model
